MNXR151087: UDP-N-acetylglucosamine--dolichyl-phosphate N-acetylglucosaminyltransferase

Reaction: UDP (MNXM1102128) + a dolichyl N-acetyl-alpha-D-glucosaminyl phosphate (MNXM819638) = UDP-N-acetyl-alpha-D-glucosamine (MNXM1104529) + C80 dolichol phosphate (MNXM731232)
Mass and charge balanced.
EC numbers: 2.4.1.153 (UDP-N-acetylglucosamine--dolichyl-phosphate N-acetylglucosaminyltransferase)

The same reaction in each source database:
- MetaCyc 2.4.1.153-RXN: UDP-N-acetyl-alpha-D-glucosamine + a dolichyl phosphate => a dolichyl N-acetyl-alpha-D-glucosaminyl phosphate + UDP
- ModelSEED rxn45664: UDP-N-acetylglucosamine + H+ + DOLICHOLP = UDP + Dolichyl-beta-GlcNAc-P
